A biochemical reaction

[Equation]
3-Oxopropanoate + CoA + NAD+ <=> Acetyl-CoA + CO2 + NADH + H+

[Compounds]
* NAD+ (C00003, C21H28N7O14P2)
* NADH (C00004, C21H29N7O14P2)
* CoA (C00010, C21H36N7O16P3S)
* CO2 (C00011, CO2)
* Acetyl-CoA (C00024, C23H38N7O17P3S)
* H+ (C00080, H)
* 3-Oxopropanoate (C00222, C3H4O3)

[Substrate-product pairs]
* NAD+ / NADH (RC00001)
* CoA / Acetyl-CoA (RC00004)
* Acetyl-CoA / 3-Oxopropanoate (RC02723)

[Pathways]
* beta-Alanine metabolism (map00410)
* Inositol phosphate metabolism (map00562)
* Propanoate metabolism (map00640)
* Metabolic pathways (map01100)
* Microbial metabolism in diverse environments (map01120)
* Carbon metabolism (map01200)

[Modules]
* Malonate semialdehyde pathway, propanoyl-CoA => acetyl-CoA (M00013)
* Dimethylsulfoniopropionate (DMSP) degradation, cleavage pathway, DMSP => acetyl-CoA (M00991)
* Dimethylsulfoniopropionate (DMSP) degradation, cleavage pathway, DMSP => acrylate => acetyl-CoA (M00992)

This reaction is 3-oxopropanoate:NAD+ oxidoreductase (decarboxylating, CoA-acetylating).
KEGG reaction R00705

[Enzymes]
* malonate-semialdehyde dehydrogenase (acetylating) (EC 1.2.1.18)
* methylmalonate-semialdehyde dehydrogenase (CoA-acylating) (EC 1.2.1.27)

[Orthologs]
* malonate-semialdehyde dehydrogenase (acetylating) / methylmalonate-semialdehyde dehydrogenase (mmsA, iolA, K00140): human ALDH6A1; Arabidopsis ALDH6B2

[Comment]
* NADP+ (ec 1.2.1.18, see R00706)

[Cross-references]
* RHEA: 22995
